pyrimidine deoxyribonucleosides degradation

Organism: Homo sapiens
Source: HumanCyc 17.1

Identifier: PWY-7181
Pathway class: Pyrimidine Deoxyribonucleoside Degradation

Reactions in order:
1. H2O + 2'-deoxycytidine => ammonia + 2'-deoxyuridine (EC 3.5.4.5; CYTIDEAM-RXN)
   enzyme: Activation-induced cytidine deaminase, encoded by AICDA
   enzyme: 2'-deoxycytidine deaminase, encoded by CDA; evidence: experimental, PMID 7923172. Note: This enzyme catalyzes the deamination of cytidine and 2'-deoxycytidine to the respective uridine and 2'-deoxyuridine nucleosides. The enzyme was purified 47,000-fold to homogeneity from human placenta and found to be a homotetramer [PMID 7923172]. Using a partial amino acid sequence to design PCR primers, a cDNA has been amplified from a human liver cDNA library.The gene has been expressed in Escherichia coli, and the recombinant protein had a high cytidine deaminase activity [PMID 7923172]. In an independent study a different cDNA has been isolated and used for expression in E. coli with similar results [PMID 8422236]. That study also showed that the mRNA is highly expressed in granulocytes, while expression is very low in fibroblasts, chondrocytes, monocytes, and T- as well as B-cell lines. A later study showed that the enzyme is a potent growth inhibitor of granulocyte-macrophage colony-forming cells, most probably by depleting the cytidine and deoxycytidine pool required for DNA synthesis [PMID 9596658]. The gene has been assigned to chromosome 1 band p35-p36.2 [PMID 8001985]. It consists of four exons and one major and multiple minor transcription initiation sites [PMID 9878810]. The crystal structure of the human enzyme has been reported as a complex with a tight-binding inhibitor, diazepinone riboside [PMID 15689149].
2. thymidine + phosphate <=> deoxyribose-1-phosphate + thymine (EC 2.4.2.4, 2.4.2.2; THYM-PHOSPH-RXN)
   enzyme: thymidine phosphorylase, encoded by TYMP; evidence: experimental, PMID 7284378, 1590793. Note: Thymidine phosphorylase catalyzes the reversible phosphorolysis of thymidine, resulting in products that could be either utilized as carbon and energy sources or for the salvage and recycling of pyrimidine bases. The human enzyme has been partially purified, and shown to be homodimeric and to also phosphorylate 2'-deoxyuridine, but not uridine [PMID 7284378]. For many years the enzyme was described (independently of its thymidine phosphorylase role) as platelet-derived endothelial cell growth factor (PD-ECGF), an angiogenic factor that stimulates endothelial cell growth in vitro and inhibits apoptosis in vivo [PMID 2467210, 1580101]. It has been shown to be upregulated in a wide variety of solid tumors including breast and colorectal cancers [PMID 11986782, 11992400, 12174926]. The gene, which was originally called PD-ECGF, was assigned to chromosome 22q13 and characterized [PMID 2005900, 1733667]. Multiple cDNAs have been reported from normal and carcinoma cell lines [PMID 8038210]. It was noticed that the gene is homologous to Escherichia coli thymidine phosphorylase [PMID 1304367], and eventually the gene was cloned and expressed in E. coli, and the recombinant protein was purified and shown to possess thymidine phosphorylase activity, indicating that PD-ECGF and thymidine phosphorylase are the same entity [PMID 1590793]. Mutations in the gene have been associated with mitochondrial neurogastrointestinal encephalomyopathy (MNGIE), a human mitochondrial disorder [PMID 9924029, 12177387].
3. 2'-deoxyuridine + phosphate <=> 2'-deoxy-α-D-ribose 1-phosphate + uracil (EC 2.4.2.2, 2.4.2.3; URA-PHOSPH-RXN)
   enzyme: 2'-deoxyuridine phosphorylase, encoded by TYMP; evidence: experimental, PMID 7284378. Note: Thymidine phosphorylase catalyzes the reversible phosphorolysis of thymidine, resulting in products that could be either utilized as carbon and energy sources or for the salvage and recycling of pyrimidine bases. The human enzyme has been partially purified, and shown to be homodimeric and to also phosphorylate 2'-deoxyuridine, but not uridine [PMID 7284378]. For many years the enzyme was described (independently of its thymidine phosphorylase role) as platelet-derived endothelial cell growth factor (PD-ECGF), an angiogenic factor that stimulates endothelial cell growth in vitro and inhibits apoptosis in vivo [PMID 2467210, 1580101]. It has been shown to be upregulated in a wide variety of solid tumors including breast and colorectal cancers [PMID 11986782, 11992400, 12174926]. The gene, which was originally called PD-ECGF, was assigned to chromosome 22q13 and characterized [PMID 2005900, 1733667]. Multiple cDNAs have been reported from normal and carcinoma cell lines [PMID 8038210]. It was noticed that the gene is homologous to Escherichia coli thymidine phosphorylase [PMID 1304367], and eventually the gene was cloned and expressed in E. coli, and the recombinant protein was purified and shown to possess thymidine phosphorylase activity, indicating that PD-ECGF and thymidine phosphorylase are the same entity [PMID 1590793]. Mutations in the gene have been associated with mitochondrial neurogastrointestinal encephalomyopathy (MNGIE), a human mitochondrial disorder [PMID 9924029, 12177387].
   enzyme: deoxyuridine phosphorylase, encoded by UPP1; evidence: experimental, PMID 9850074. Note: The enzyme catalyzes the reversible phosphorylytic cleavage of uridine or 2'-deoxyuridine to uracil and α-D-ribose-1-phosphate or 2-deoxy-α-D-ribose 1-phosphate, respectively. The cleavage products are used for the salvage of pyrimidine bases. The human HS00053 gene encoding the enzyme has been assigned to chromosome 7 [PMID 752472]. A cDNA clone was isolated from a human colorectal tumor cell line (HCT116) DNA library [PMID 7488099]. The gene was expressed in COS-7 cells and demonstrated specific enzyme activity with uridine. Antibodies raised against the murine enzyme were used to screen a human liver expression library and isolate another clone that contained the entire open reading frame of the human gene [PMID 9850074]. The cDNA was expressed in Escherichia coli as a maltose binding protein fusion, and the recombinant protein was purified after cleaving the maltose binding protein portion. Characterization of the purified protein showed that it prefers uridine, but accepts 2'-deoxyuridine and thymidine as alternative substrates [PMID 9850074].
   enzyme: 2'-deoxyuridine phosphorylase, encoded by UPP2; evidence: experimental, PMID 12849978
   follows step 1

Genes (5): AICDA, CDA, TYMP, UPP1, UPP2
